Zearalenone
Rattus norvegicus, Comparative Toxicogenomics Database, MeSH D015025

Zearalenone results in decreased expression of mRNA:
- Adamts9, Apln, Ccnd2, Gap43, Gdf10, Gfra2, H19, Hba-a1, Hbb-b1, Lsp1, Nasp, Prh1 (PMID 17557909)
- Cat, Cd36, Cyp17a1, Echs1, Gpx1, Hadhb, Ldlr, Pc, Slc1a5, Slc38a1, Sod1, Sod2 (PMID 32858132)
- Cyp11a1, Fshr, Hsd11b1, Hsd17b3, Hsd3b1, Nr5a1, Srd5a1 (PMID 29669061)
- Abcb1a, Abcb1b, Abcc1, Abcg2 (PMID 23707492)
- Abcc5, Gnrh1, Star (PMID 29627501)
- Bcl2 (PMID 30600648)
- Esr2 (PMID 27338438)
- Nr1i2 (PMID 20607812)

Zearalenone results in increased expression of mRNA:
- Apobec1, C3, Cfi, Cuzd1, Dmbt1, Gjb2, Krt7, Mmp7, Muc4, S100g, Sftpd, Tspan1 (PMID 17557909)
- ABCB1, Arnt, Cyp2c7, Cyp2e1, Cyp3a2, Cyp3a23-3a1, Hsd17b2, Ugt2b (PMID 20607812)
- Bax, Casp8, Fas, Faslg (PMID 30600648)
- Abcb1a, Abcb1b, Abcg2 (PMID 22521637)
- Abcc4, Abcc5 (PMID 23707492)
- Dvl1, Jag1 (PMID 32858132)

Zearalenone results in decreased expression of protein:
- Cat, Cd36, Echs1, Fshb, Gpx1, Hadhb, Ldlr, Pc, Slc1a5, Slc38a1, Sod1, Sod2 (PMID 32858132)
- Ccnd1, Ctnnb1, Ep300, Ptk2, Vcl, Wnt3 (PMID 36288102)
- Fshr, Hsd11b1, Hsd17b3, Nr5a1 (PMID 29669061)
- Abcc1, Abcc4, Abcg2 (PMID 23707492)
- Gnrhr, Lhb, Star (PMID 29627501)
- Bcl2 (PMID 30600648)
- Tshb (PMID 34723416)

Zearalenone results in increased expression of protein:
- Bax, Fas, Faslg (PMID 30600648)
- Map1lc3b, Sqstm1, Tnf (PMID 31586597)
- Abcb1b, Abcg2 (PMID 22521637)
- Abcc4 (PMID 23707492)
- Becn1 (PMID 32858132)

Zearalenone results in decreased activity of protein:
- Cyp11a1, Hsd17b3, Hsd3b1, Srd5a1 (PMID 29669061)
- Cat, G6pd (PMID 34723416)
- Akr1b15 (PMID 18845131)
- Akr1c13 (PMID 16788056)

Zearalenone results in increased activity of protein:
- Casp3, Casp9 (PMID 24530352)
- Mpo, Xdh (PMID 34723416)
- Bid (PMID 30600648)
- Esr1 (PMID 11750080)

Zearalenone affects the expression of protein:
- Abcb1a, Abcc1, Abcc3, Esr1 (PMID 22521637)
- Abcc5 (PMID 23707492)

Zearalenone results in decreased phosphorylation of protein:
- Akt1, Eif4ebp1, Mapk1, Mapk3 (PMID 32858132)
- Mtor (PMID 31586597)

Zearalenone affects the expression of mRNA:
- Abcc1, Abcc3, Esr1 (PMID 22521637)
- Hsd3b2 (PMID 29627501)

Zearalenone results in increased expression of protein modified form:
- Casp1, Il1b (PMID 31586597)
- Casp3, Casp9 (PMID 36288102)

Zearalenone results in increased cleavage of protein:
- Casp3, Casp8, Casp9 (PMID 30600648)
- Parp1 (PMID 24530352)

Zearalenone results in increased expression of:
- Bax, Becn1 (PMID 24530352)

Zearalenone binds to protein:
- Esr1, Esr2 (PMID 19913605)

Zearalenone results in increased phosphorylation of protein:
- Nfkbia (PMID 31586597)

Interactions in context:
- Fulvestrant inhibits the reaction [Zearalenone results in increased expression of ABCB1A mRNA] (PMID 23707492)
- Fulvestrant inhibits the reaction [Zearalenone results in increased expression of ABCC4 mRNA] (PMID 23707492)
- Fulvestrant inhibits the reaction [Zearalenone results in increased expression of ABCC5 mRNA] (PMID 23707492)
- benzyloxycarbonyl-isoleucyl-glutamyl-threonyl-aspartic acid fluoromethyl ketone inhibits the reaction [Zearalenone results in increased activity of BID protein] (PMID 30600648)
- 3-methyladenine promotes the reaction [[Zearalenone co-treated with Lipopolysaccharides] results in increased expression of CASP1 protein modified form] (PMID 31586597)
- N-(1,2,3,5,6,7-hexahydro-S-indacen-4-ylcarbamoyl)-4-(2-hydroxy-2-propanyl)-2-furansulfonamide inhibits the reaction [[Zearalenone co-treated with Lipopolysaccharides] results in increased expression of CASP1 protein modified form] (PMID 31586597)
- NLRP3 protein promotes the reaction [[Zearalenone co-treated with Lipopolysaccharides] results in increased expression of CASP1 protein modified form] (PMID 31586597)
- pyrrolidine dithiocarbamic acid inhibits the reaction [Zearalenone results in increased expression of CASP1 protein modified form] (PMID 31586597)
- Sirolimus inhibits the reaction [[Zearalenone co-treated with Lipopolysaccharides] results in increased expression of CASP1 protein modified form] (PMID 31586597)
- [Zearalenone co-treated with Lipopolysaccharides] results in increased expression of CASP1 protein (PMID 31586597)
- [Zearalenone co-treated with Lipopolysaccharides] results in increased expression of CASP1 protein modified form (PMID 31586597)
- benzyloxycarbonyl-isoleucyl-glutamyl-threonyl-aspartic acid fluoromethyl ketone inhibits the reaction [Zearalenone results in increased cleavage of CASP3 protein] (PMID 30600648)
- Zearalenone results in decreased expression of and results in increased cleavage of CASP3 protein (PMID 32858132)
- benzyloxycarbonyl-isoleucyl-glutamyl-threonyl-aspartic acid fluoromethyl ketone inhibits the reaction [Zearalenone results in increased cleavage of CASP9 protein] (PMID 30600648)
- Gallic Acid inhibits the reaction [Zearalenone results in decreased activity of CAT protein] (PMID 34723416)
- [bisphenol A co-treated with Zearalenone co-treated with Arsenic co-treated with enzacamene co-treated with Estradiol co-treated with Triiodothyronine] results in decreased expression of ESR2 mRNA (PMID 27338438)
- [bisphenol A co-treated with Zearalenone co-treated with Arsenic co-treated with enzacamene] results in increased expression of ESR2 mRNA (PMID 27338438)
- [Estradiol co-treated with Triiodothyronine] promotes the reaction [Zearalenone results in decreased expression of ESR2 mRNA] (PMID 27338438)
- [Zearalenone co-treated with Estradiol co-treated with Triiodothyronine] results in decreased expression of ESR2 mRNA (PMID 27338438)
- [Zearalenone results in increased susceptibility to [Estradiol co-treated with Triiodothyronine]] which results in decreased expression of ESR2 mRNA (PMID 27338438)
- Gallic Acid inhibits the reaction [Zearalenone results in decreased expression of FSHB protein] (PMID 34723416)
- Gallic Acid inhibits the reaction [Zearalenone results in decreased activity of G6PD protein] (PMID 34723416)
- 3-methyladenine promotes the reaction [[Zearalenone co-treated with Lipopolysaccharides] results in increased expression of IL1B protein modified form] (PMID 31586597)
- N-(1,2,3,5,6,7-hexahydro-S-indacen-4-ylcarbamoyl)-4-(2-hydroxy-2-propanyl)-2-furansulfonamide inhibits the reaction [[Zearalenone co-treated with Lipopolysaccharides] results in increased expression of IL1B mRNA] (PMID 31586597)
- N-(1,2,3,5,6,7-hexahydro-S-indacen-4-ylcarbamoyl)-4-(2-hydroxy-2-propanyl)-2-furansulfonamide inhibits the reaction [[Zearalenone co-treated with Lipopolysaccharides] results in increased expression of IL1B protein modified form] (PMID 31586597)
- NLRP3 protein promotes the reaction [[Zearalenone co-treated with Lipopolysaccharides] results in increased expression of IL1B protein modified form] (PMID 31586597)
- pyrrolidine dithiocarbamic acid inhibits the reaction [[Zearalenone co-treated with Lipopolysaccharides] results in increased expression of IL1B mRNA] (PMID 31586597)
- pyrrolidine dithiocarbamic acid inhibits the reaction [Zearalenone results in increased expression of IL1B protein modified form] (PMID 31586597)
- Sirolimus inhibits the reaction [[Zearalenone co-treated with Lipopolysaccharides] results in increased expression of IL1B protein modified form] (PMID 31586597)
- [Zearalenone co-treated with Lipopolysaccharides] results in increased expression of IL1B mRNA (PMID 31586597)
- [Zearalenone co-treated with Lipopolysaccharides] results in increased expression of IL1B protein (PMID 31586597)
- [Zearalenone co-treated with Lipopolysaccharides] results in increased expression of IL1B protein modified form (PMID 31586597)
- Gallic Acid inhibits the reaction [Zearalenone results in decreased expression of LHB protein] (PMID 34723416)
- Gallic Acid inhibits the reaction [Zearalenone results in increased activity of MPO protein] (PMID 34723416)
- NLRP3 protein promotes the reaction [[Zearalenone co-treated with Lipopolysaccharides] results in increased expression of TNF protein] (PMID 31586597)
- [Zearalenone co-treated with Lipopolysaccharides] results in increased expression of PYCARD protein (PMID 31586597)
- 3-methyladenine promotes the reaction [Zearalenone results in increased phosphorylation of and affects the localization of RELA protein] (PMID 31586597)
- pyrrolidine dithiocarbamic acid inhibits the reaction [Zearalenone results in increased phosphorylation of and affects the localization of RELA protein] (PMID 31586597)
- Sirolimus inhibits the reaction [Zearalenone results in increased phosphorylation of and affects the localization of RELA protein] (PMID 31586597)
- Zearalenone results in increased phosphorylation of and affects the localization of RELA protein (PMID 31586597)
- 3-methyladenine promotes the reaction [[Zearalenone co-treated with Lipopolysaccharides] results in increased expression of TNF protein] (PMID 31586597)
- Gallic Acid inhibits the reaction [Zearalenone results in increased expression of TNF protein] (PMID 34723416)
- N-(1,2,3,5,6,7-hexahydro-S-indacen-4-ylcarbamoyl)-4-(2-hydroxy-2-propanyl)-2-furansulfonamide inhibits the reaction [[Zearalenone co-treated with Lipopolysaccharides] results in increased expression of TNF mRNA] (PMID 31586597)
- N-(1,2,3,5,6,7-hexahydro-S-indacen-4-ylcarbamoyl)-4-(2-hydroxy-2-propanyl)-2-furansulfonamide inhibits the reaction [[Zearalenone co-treated with Lipopolysaccharides] results in increased expression of TNF protein] (PMID 31586597)
- pyrrolidine dithiocarbamic acid inhibits the reaction [[Zearalenone co-treated with Lipopolysaccharides] results in increased expression of TNF mRNA] (PMID 31586597)
- pyrrolidine dithiocarbamic acid inhibits the reaction [Zearalenone results in increased expression of TNF protein] (PMID 31586597)
- Sirolimus inhibits the reaction [[Zearalenone co-treated with Lipopolysaccharides] results in increased expression of TNF protein] (PMID 31586597)
- [Zearalenone co-treated with Lipopolysaccharides] results in increased expression of TNF mRNA (PMID 31586597)
- [Zearalenone co-treated with Lipopolysaccharides] results in increased expression of TNF protein (PMID 31586597)
- Gallic Acid inhibits the reaction [Zearalenone results in decreased expression of TSHB protein] (PMID 34723416)
- Gallic Acid inhibits the reaction [Zearalenone results in increased activity of XDH protein] (PMID 34723416)

Effects on cell and tissue processes:
- Gallic Acid inhibits the reaction [Zearalenone results in decreased acid phosphatase activity], in Testis (PMID 34723416)
- Zearalenone results in decreased acid phosphatase activity, in Testis (PMID 34723416)
- Zearalenone results in decreased activation of protein kinase B activity, in Insulin-Secreting Cells, Cell Line, Tumor (PMID 31586597)
- Gallic Acid inhibits the reaction [Zearalenone results in decreased alkaline phosphatase activity], in Testis (PMID 34723416)
- Zearalenone results in decreased alkaline phosphatase activity, in Testis (PMID 34723416)
- benzyloxycarbonyl-isoleucyl-glutamyl-threonyl-aspartic acid fluoromethyl ketone inhibits the reaction [Zearalenone results in increased apoptotic process], in Sertoli Cells, Cells, Cultured (PMID 30600648)
- Chloroquine promotes the reaction [Zearalenone results in increased apoptotic process], in Leydig Cells (PMID 24530352)
- Sirolimus inhibits the reaction [Zearalenone results in increased apoptotic process], in Leydig Cells (PMID 24530352)
- Zearalenone results in increased apoptotic process, in Leydig Cells (PMID 24530352)
- Zearalenone results in increased apoptotic process, in Sertoli Cells, Cells, Cultured (PMID 30600648)
- Zearalenone results in decreased cell population proliferation, in Leydig Cells (PMID 24530352)
- Zearalenone results in decreased cell population proliferation, in Spermatocytes (PMID 29627501)
- Zearalenone results in decreased cell population proliferation, in Spermatozoa (PMID 29627501)
- Zearalenone results in decreased cellular metabolic process, in Epididymis, Spermatozoa (PMID 34723416)
- Zearalenone results in increased estrogen biosynthetic process, in Serum (PMID 29627501)
- Gallic Acid inhibits the reaction [[Zearalenone affects glutathione metabolic process] which results in decreased abundance of Glutathione], in Testis (PMID 34723416)
- Gallic Acid inhibits the reaction [[Zearalenone affects glutathione metabolic process] which results in decreased abundance of Glutathione], in Epididymis (PMID 34723416)
- Gallic Acid inhibits the reaction [[Zearalenone affects glutathione metabolic process] which results in decreased abundance of Glutathione], in Hypothalamus (PMID 34723416)
- Zearalenone affects glutathione metabolic process, in Testis (PMID 34723416)
- Zearalenone affects glutathione metabolic process, in Epididymis (PMID 34723416)
- Zearalenone affects glutathione metabolic process, in Hypothalamus (PMID 34723416)
- [Zearalenone affects glutathione metabolic process] which results in decreased abundance of Glutathione, in Testis (PMID 34723416)
- [Zearalenone affects glutathione metabolic process] which results in decreased abundance of Glutathione, in Epididymis (PMID 34723416)
- [Zearalenone affects glutathione metabolic process] which results in decreased abundance of Glutathione, in Hypothalamus (PMID 34723416)
- Gallic Acid inhibits the reaction [Zearalenone results in decreased glutathione peroxidase activity], in Testis (PMID 34723416)
- Gallic Acid inhibits the reaction [Zearalenone results in decreased glutathione peroxidase activity], in Epididymis (PMID 34723416)
- Gallic Acid inhibits the reaction [Zearalenone results in decreased glutathione peroxidase activity], in Hypothalamus (PMID 34723416)
- Zearalenone results in decreased glutathione peroxidase activity, in Testis (PMID 34723416)
- Zearalenone results in decreased glutathione peroxidase activity, in Epididymis (PMID 34723416)
- Zearalenone results in decreased glutathione peroxidase activity, in Hypothalamus (PMID 34723416)
- Gallic Acid inhibits the reaction [Zearalenone results in decreased glutathione transferase activity], in Testis (PMID 34723416)
- Gallic Acid inhibits the reaction [Zearalenone results in decreased glutathione transferase activity], in Epididymis (PMID 34723416)
- Gallic Acid inhibits the reaction [Zearalenone results in decreased glutathione transferase activity], in Hypothalamus (PMID 34723416)
- Zearalenone results in decreased glutathione transferase activity, in Testis (PMID 34723416)
- Zearalenone results in decreased glutathione transferase activity, in Epididymis (PMID 34723416)
- Zearalenone results in decreased glutathione transferase activity, in Hypothalamus (PMID 34723416)
- Gallic Acid inhibits the reaction [Zearalenone results in decreased lactate dehydrogenase activity], in Testis (PMID 34723416)
- Zearalenone results in decreased lactate dehydrogenase activity, in Testis (PMID 34723416)
- Zearalenone results in decreased Leydig cell differentiation, in Leydig Cells (PMID 29669061)
- Gallic Acid inhibits the reaction [[Zearalenone affects lipid catabolic process] which results in increased abundance of Malondialdehyde], in Testis (PMID 34723416)
- Gallic Acid inhibits the reaction [[Zearalenone affects lipid catabolic process] which results in increased abundance of Malondialdehyde], in Epididymis (PMID 34723416)
- Gallic Acid inhibits the reaction [[Zearalenone affects lipid catabolic process] which results in increased abundance of Malondialdehyde], in Hypothalamus (PMID 34723416)
- Zearalenone affects lipid catabolic process, in Placenta (PMID 32858132)
- Zearalenone affects lipid catabolic process, in Testis (PMID 34723416)
- Zearalenone affects lipid catabolic process, in Epididymis (PMID 34723416)
- Zearalenone affects lipid catabolic process, in Hypothalamus (PMID 34723416)
- [Zearalenone affects lipid catabolic process] which results in increased abundance of Malondialdehyde, in Placenta (PMID 32858132)
- [Zearalenone affects lipid catabolic process] which results in increased abundance of Malondialdehyde, in Testis (PMID 34723416)
- [Zearalenone affects lipid catabolic process] which results in increased abundance of Malondialdehyde, in Epididymis (PMID 34723416)
- [Zearalenone affects lipid catabolic process] which results in increased abundance of Malondialdehyde, in Hypothalamus (PMID 34723416)
- Zearalenone results in increased negative regulation of androgen biosynthetic process, in Leydig Cells (PMID 29669061)
- Zearalenone results in increased negative regulation of cell population proliferation, in Insulin-Secreting Cells, Cell Line, Tumor (PMID 31586597)
- Zearalenone results in increased negative regulation of testosterone secretion, in Serum (PMID 29669061)
- Gallic Acid inhibits the reaction [[Zearalenone affects nitric oxide metabolic process] which results in increased abundance of Nitric Oxide], in Testis (PMID 34723416)
- Gallic Acid inhibits the reaction [[Zearalenone affects nitric oxide metabolic process] which results in increased abundance of Nitric Oxide], in Epididymis (PMID 34723416)
- Gallic Acid inhibits the reaction [[Zearalenone affects nitric oxide metabolic process] which results in increased abundance of Nitric Oxide], in Hypothalamus (PMID 34723416)
- Zearalenone affects nitric oxide metabolic process, in Testis (PMID 34723416)
- Zearalenone affects nitric oxide metabolic process, in Epididymis (PMID 34723416)
- Zearalenone affects nitric oxide metabolic process, in Hypothalamus (PMID 34723416)
- [Zearalenone affects nitric oxide metabolic process] which results in increased abundance of Nitric Oxide, in Testis (PMID 34723416)
- [Zearalenone affects nitric oxide metabolic process] which results in increased abundance of Nitric Oxide, in Epididymis (PMID 34723416)
- [Zearalenone affects nitric oxide metabolic process] which results in increased abundance of Nitric Oxide, in Hypothalamus (PMID 34723416)
- Zearalenone affects placenta development, in Placenta (PMID 32858132)
- 3-methyladenine inhibits the reaction [Zearalenone results in increased positive regulation of autophagosome assembly], in Insulin-Secreting Cells, Cell Line, Tumor (PMID 31586597)
- Sirolimus promotes the reaction [Zearalenone results in increased positive regulation of autophagosome assembly], in Insulin-Secreting Cells, Cell Line, Tumor (PMID 31586597)
- Zearalenone results in increased positive regulation of autophagosome assembly, in Insulin-Secreting Cells, Cell Line, Tumor (PMID 31586597)
- Glycine inhibits the reaction [[Zearalenone co-treated with Lipopolysaccharides] results in increased positive regulation of cell death], in Insulin-Secreting Cells, Cell Line, Tumor (PMID 31586597)
- N-(1,2,3,5,6,7-hexahydro-S-indacen-4-ylcarbamoyl)-4-(2-hydroxy-2-propanyl)-2-furansulfonamide inhibits the reaction [[Zearalenone co-treated with Lipopolysaccharides] results in increased positive regulation of cell death], in Insulin-Secreting Cells, Cell Line, Tumor (PMID 31586597)
- pyrrolidine dithiocarbamic acid inhibits the reaction [[Zearalenone co-treated with Lipopolysaccharides] results in increased positive regulation of cell death], in Insulin-Secreting Cells, Cell Line, Tumor (PMID 31586597)
- Sirolimus inhibits the reaction [[Zearalenone co-treated with Lipopolysaccharides] results in increased positive regulation of cell death], in Insulin-Secreting Cells, Cell Line, Tumor (PMID 31586597)
- [Zearalenone co-treated with Lipopolysaccharides] results in increased positive regulation of cell death, in Insulin-Secreting Cells, Cell Line, Tumor (PMID 31586597)
- Zearalenone results in increased positive regulation of focal adhesion disassembly, in Testis (PMID 36288102)
- 3-methyladenine promotes the reaction [[Zearalenone co-treated with Lipopolysaccharides] results in increased positive regulation of inflammatory response], in Insulin-Secreting Cells, Cell Line, Tumor (PMID 31586597)
- N-(1,2,3,5,6,7-hexahydro-S-indacen-4-ylcarbamoyl)-4-(2-hydroxy-2-propanyl)-2-furansulfonamide inhibits the reaction [[Zearalenone co-treated with Lipopolysaccharides] results in increased positive regulation of inflammatory response], in Insulin-Secreting Cells, Cell Line, Tumor (PMID 31586597)
- NLRP3 protein promotes the reaction [[Zearalenone co-treated with Lipopolysaccharides] results in increased positive regulation of inflammatory response], in Insulin-Secreting Cells, Cell Line, Tumor (PMID 31586597)
- pyrrolidine dithiocarbamic acid inhibits the reaction [Zearalenone results in increased positive regulation of inflammatory response], in Insulin-Secreting Cells, Cell Line, Tumor (PMID 31586597)
- Sirolimus inhibits the reaction [[Zearalenone co-treated with Lipopolysaccharides] results in increased positive regulation of inflammatory response], in Insulin-Secreting Cells, Cell Line, Tumor (PMID 31586597)
- [Zearalenone co-treated with Lipopolysaccharides] results in increased positive regulation of inflammatory response, in Insulin-Secreting Cells, Cell Line, Tumor (PMID 31586597)
- Zearalenone results in increased positive regulation of inflammatory response, in Insulin-Secreting Cells, Cell Line, Tumor (PMID 31586597)
- [Zearalenone co-treated with Lipopolysaccharides] results in increased positive regulation of NLRP3 inflammasome complex assembly, in Insulin-Secreting Cells, Cell Line, Tumor (PMID 31586597)
- 3-methyladenine promotes the reaction [Zearalenone results in increased positive regulation of protein import into nucleus], in Insulin-Secreting Cells, Cell Line, Tumor (PMID 31586597)
- 3-methyladenine promotes the reaction [[Zearalenone results in increased positive regulation of protein import into nucleus] which affects the localization of RELA protein], in Insulin-Secreting Cells, Cell Line, Tumor (PMID 31586597)
- pyrrolidine dithiocarbamic acid inhibits the reaction [Zearalenone results in increased positive regulation of protein import into nucleus], in Insulin-Secreting Cells, Cell Line, Tumor (PMID 31586597)
- pyrrolidine dithiocarbamic acid inhibits the reaction [[Zearalenone results in increased positive regulation of protein import into nucleus] which affects the localization of RELA protein], in Insulin-Secreting Cells, Cell Line, Tumor (PMID 31586597)
- Sirolimus inhibits the reaction [Zearalenone results in increased positive regulation of protein import into nucleus], in Insulin-Secreting Cells, Cell Line, Tumor (PMID 31586597)
- Sirolimus inhibits the reaction [[Zearalenone results in increased positive regulation of protein import into nucleus] which affects the localization of RELA protein], in Insulin-Secreting Cells, Cell Line, Tumor (PMID 31586597)
- Zearalenone results in increased positive regulation of protein import into nucleus, in Insulin-Secreting Cells, Cell Line, Tumor (PMID 31586597)
- [Zearalenone results in increased positive regulation of protein import into nucleus] which affects the localization of RELA protein, in Insulin-Secreting Cells, Cell Line, Tumor (PMID 31586597)
- Glycine inhibits the reaction [Zearalenone results in increased pyroptosis], in Insulin-Secreting Cells, Cell Line, Tumor (PMID 31586597)
- N-(1,2,3,5,6,7-hexahydro-S-indacen-4-ylcarbamoyl)-4-(2-hydroxy-2-propanyl)-2-furansulfonamide inhibits the reaction [Zearalenone results in increased pyroptosis], in Insulin-Secreting Cells, Cell Line, Tumor (PMID 31586597)
- Zearalenone results in increased pyroptosis, in Insulin-Secreting Cells, Cell Line, Tumor (PMID 31586597)
- benzyloxycarbonyl-isoleucyl-glutamyl-threonyl-aspartic acid fluoromethyl ketone inhibits the reaction [Zearalenone affects regulation of mitochondrial membrane potential], in Sertoli Cells, Cells, Cultured, Mitochondrial Membranes (PMID 30600648)
- Zearalenone affects regulation of mitochondrial membrane potential, in Sertoli Cells, Cells, Cultured, Mitochondrial Membranes (PMID 30600648)
- benzyloxycarbonyl-isoleucyl-glutamyl-threonyl-aspartic acid fluoromethyl ketone inhibits the reaction [Zearalenone results in increased release of cytochrome c from mitochondria], in Sertoli Cells, Cells, Cultured, Cytoplasm (PMID 30600648)
- Zearalenone results in increased release of cytochrome c from mitochondria, in Leydig Cells (PMID 24530352)
- Zearalenone results in increased release of cytochrome c from mitochondria, in Sertoli Cells, Cells, Cultured, Cytoplasm (PMID 30600648)
- Gallic Acid inhibits the reaction [Zearalenone affects spermatid development], in Epididymis, Spermatids (PMID 34723416)
- Gallic Acid inhibits the reaction [[Zearalenone affects spermatid development] which affects sperm flagellum], in Epididymis, Sperm Tail (PMID 34723416)
- Gallic Acid inhibits the reaction [[Zearalenone affects spermatid development] which affects sperm head], in Epididymis, Sperm Head (PMID 34723416)
- Gallic Acid inhibits the reaction [[Zearalenone affects spermatid development] which affects sperm midpiece], in Epididymis, Sperm Midpiece (PMID 34723416)
- Zearalenone affects spermatid development, in Epididymis, Spermatids (PMID 34723416)
- [Zearalenone affects spermatid development] which affects sperm flagellum, in Epididymis, Sperm Tail (PMID 34723416)
- [Zearalenone affects spermatid development] which affects sperm head, in Epididymis, Sperm Head (PMID 34723416)
- [Zearalenone affects spermatid development] which affects sperm midpiece, in Epididymis, Sperm Midpiece (PMID 34723416)
- Gallic Acid inhibits the reaction [Zearalenone results in decreased spermatogenesis], in Epididymis, Spermatozoa (PMID 34723416)
- Zearalenone results in decreased spermatogenesis, in Epididymis, Spermatozoa (PMID 34723416)
- Gallic Acid inhibits the reaction [Zearalenone affects sperm flagellum], in Epididymis, Sperm Tail (PMID 34723416)
- Zearalenone affects sperm flagellum, in Epididymis, Sperm Tail (PMID 34723416)
- Gallic Acid inhibits the reaction [Zearalenone affects sperm head], in Epididymis, Sperm Head (PMID 34723416)
- Zearalenone affects sperm head, in Epididymis, Sperm Head (PMID 34723416)
- Gallic Acid inhibits the reaction [Zearalenone affects sperm midpiece], in Epididymis, Sperm Midpiece (PMID 34723416)
- Zearalenone affects sperm midpiece, in Epididymis, Sperm Midpiece (PMID 34723416)
- Gallic Acid inhibits the reaction [Zearalenone results in decreased superoxide dismutase activity], in Testis (PMID 34723416)
- Gallic Acid inhibits the reaction [Zearalenone results in decreased superoxide dismutase activity], in Epididymis (PMID 34723416)
- Gallic Acid inhibits the reaction [Zearalenone results in decreased superoxide dismutase activity], in Hypothalamus (PMID 34723416)
- Zearalenone results in decreased superoxide dismutase activity, in Testis (PMID 34723416)
- Zearalenone results in decreased superoxide dismutase activity, in Epididymis (PMID 34723416)
- Zearalenone results in decreased superoxide dismutase activity, in Hypothalamus (PMID 34723416)
- Gallic Acid inhibits the reaction [[Zearalenone affects testosterone biosynthetic process] which results in decreased abundance of Testosterone], in Serum (PMID 34723416)
- Zearalenone affects testosterone biosynthetic process, in Serum (PMID 34723416)
- [Zearalenone affects testosterone biosynthetic process] which results in decreased abundance of Testosterone, in Serum (PMID 34723416)
- Zearalenone results in decreased testosterone biosynthetic process, in Serum (PMID 29627501)
